EC 7.5.2.3: ABC-type beta-glucan transporter (BRENDA)

Becker, A.; Kuster, H.; Niehaus, K.; Puhler, A. Extension of the Rhizobium meliloti succinoglycan biosynthesis gene cluster identification of the exsA gene encoding an ABC transporter protein, and the exsB gene which probably codes for a regulator of succinoglycan biosynthesis (1995), Mol. Gen. Genet., 249, 487-497.
Organisms: Sinorhizobium meliloti
Natural substrates and products: ATP + H2O + beta-glucan/in -> ADP + phosphate + beta-glucan/out; ATP + H2O + succinoglycan/in -> ADP + phosphate + succinoglycan/out
Variants: exsA mutants
Subunits: ABC transporter; export of succinoglycan, components involved are encoded by exsA, function concluded from homologies to NdvA transporter
Molecular weight: 57960 Da (product of exs A, nucleotide sequence); 62540 Da (product of exs A, nucleotide sequence); 66100 Da (product of exs A, nucleotide sequence)

Becker, A.; Ruberg, S.; Kuster, H.; Roxlau, A.A.; Keller, M.; Ivashina, T.; Cheng, H.P.; Walker, G.C.; Puhler, A. The 32-kilobase exp gene cluster of Rhizobium meliloti directing the biosynthesis of galactoglucan genetic organization and properties of the encoded gene products (1997), J. Bacteriol., 179, 1375-1384.
Organisms: Sinorhizobium meliloti
Natural substrates and products: ATP + H2O + beta-glucan/in -> ADP + phosphate + beta-glucan/out
Subunits: ABC transporter; ExpD1, function concluded from homologies to ABC transporters
Molecular weight: 63300 Da (ExpD1, nucleotide sequence)

Beauvais, A.; Bruneau, J.M.; Mol, P.C.; Buitrago, M.J.; Legrand, R.; Latge, J.P. Glucan synthase complex of Aspergillus fumigatus (2001), J. Bacteriol., 183, 2273-2279.
Organisms: Aspergillus fumigatus
Molecular weight: 160000 Da (SDS-PAGE)
Cloning: expressed in Escherichia coli and Pichia pastoris
Purification: product entrapment
Names used: ABC bacterial beta(1-2) glucan transporter homologue

Abe, K.; Sunagawa, N.; Terada, T.; Takahashi, Y.; Arakawa, T.; Igarashi, K.; Samejima, M.; Nakai, H.; Taguchi, H.; Nakajima, M.; Fushinobu, S. Structural and thermodynamic insights into -1,2-glucooligosaccharide capture by a solute-binding protein in Listeria innocua (2018), J. Biol. Chem., 293, 8812-8828 .
Organisms: Listeria innocua
Protein: lin1841 (Q92AS8)
Substrates and products: ATP + H2O + beta-glucan[side 1] -> ADP + phosphate + beta-glucan[side 2] (chain length specificity of Lin1841, key factor determining the specificity for chain length of ligands is the polar interactions toward unit C. SO-BP binds to Sopns with energetically favorable conformations); ATP + H2O + sophoropentasaccharide[side 1] -> ADP + phosphate + sophoropentasaccharide[side 2] (substrate Sop5); ATP + H2O + sophorotetrasaccharide[side 1] -> ADP + phosphate + sophorotetrasaccharide[side 2] (substrate Sop4); ATP + H2O + sophorotrisaccharide[side 1] -> ADP + phosphate + sophorotrisaccharide[side 2] (substrate Sop3); Sopn-binding protein (SO-BP) specifically binds to shorter oligosaccharides (Sopns) with a degree of polymerization of 3 or more, with Kd values in the micromolar range. The enzyme also binds to larger linear beta-1,2-glucans (average DP 25)
Cofactors: ATP
Metals and ions: Mg2+ (required)
KM: sophorooligosaccharide binding kinetics and thermodynamics of wild-type Lin1841 and mutants, overview
Function: evolution (the ABC uptake system associated with SO-BP is conserved in a number of bacterial species in firmicutes, actinobacteria, and proteobacteria. Consensus phylogenetic tree of SO-BP homologues, the phylogenetic tree is constructed using the neighbor-joining method, overview); the complex structures with substrates Sop3-5s bound can be overlaid well, molecular dynamics and three-dimensional structure modeling, architecture of the ligand-binding site, overview. Hydrogen bonds play a pivotal role in stabilizing the SO-BP-Sopn complexes. Thr95, Thr96, Glu147, and Gly301 form hydrogen bonds with the hydroxyl groups of unit A. Glu45 and Tyr145 form hydrogen bonds with the hydroxyl groups of unit B. Asp193 and Gln197 form hydrogen bonds with the hydroxyl groups at unit C. These interactions are shared among the Sopn-bound structures. Contribution of interactions at unit C to complex stability; physiological function (ATP-binding cassette (ABC)2-type transporters are widely distributed in living organisms, forming one of the largest protein superfamilies. ABC transporters utilize the free energy obtained from ATP hydrolysis to import or export a wide variety of molecules across cellular membranes. They share a common architecture consisting of two transmembrane domains (TMDs) and intracellular nucleotide-binding domains (NBDs). In bacterial ABC importers, an additional domain, a solute (or substrate)-binding protein (SBP), serves as an initial receptor that specifically binds to ligands with high affinity, delivers them to TMDs, and stimulates the ATPase activity. Genes Lin1841 and Lin1842-1843 from the Gram-positive bacterium Listeria innocua encode an SBP and TMDs, respectively. The transporter is responsible for uptake of beta-1,2-Glucan and its shorter oligosaccharides (sophorooligosaccharides, Sopns). beta-1,2-Glucans are bacterial carbohydrates that exist in cyclic or linear forms and play an important role in infections and symbioses involving Gram-negative bacteria. Sopns are captured and imported into the bacterial cell by Sopn-binding protein (SO-BP, Lin1841) associated with the ATP-binding cassette (ABC) transporter. A key factor determining the specificity for chain length of ligands is the polar interactions toward unit C)
Localisation: membrane (contains two transmembrane domains)
Variants: D193A (site-directed mutagenesis); Q197A (site-directed mutagenesis)
Subunits: enzyme structure analysis and modeling, enzyme SO-BP is classified in structural cluster D-I of solute-binding proteins, SBPs. The complex structures with substrates Sop3-5s bound can be overlaid well
Stability: energetic contributions of interactions at unit C to the binding to SO-BP, mo,ecular dynamics, overview
Crystal structure: purified SO-BP, comprisng residues 26-422 without the signal peptide, in a ligand-free form and in complexes with substrates Sop3, Sop4, and Sop5, X-ray diffraction structure determination and analysis at 1.6-2.2 A resolution
Names used: Lin1841; SO-BP; Sopn-binding protein